Murein Recycling in Escherichia coli str. K-12 substr. MG1655
Subsystem of iAF1260b, a genome-scale metabolic model of Escherichia coli str. K-12 substr. MG1655. It holds 38 reactions and 28 genes.
The model file names no subsystems; reactions are grouped by the subsystem or pathway that their identifiers have in BiGG, VMH, KEGG or MetaCyc, so a group may be only a fragment of its pathway.

1. D-alanine-D-alanine dipeptidase, EC 3.4.13.22
   D-Alanyl-D-alanine + H2O -> 2 D-Alanine  (cytosol)
   Genes: ddpX
   Rhea 20662, 20664; KEGG R07651; MetaNetX MNXR95675

2. Murein D,D-endopeptidase (murein3px4p) (periplasm)
   H2O + Two disacharide linked murein units, tripeptide crosslinked tetrapeptide (A2pm->D-ala) (middle of chain) -> Two linked disacharide tetrapeptide and tripeptide murein units (uncrosslinked, middle of chain)  (periplasm)
   Genes: dacB or pbpG or mepA
   MetaNetX MNXR101435

3. Murein lytic transglycosylase (murein4p3p) (periplasm)
   Two linked disacharide tetrapeptide and tripeptide murein units (uncrosslinked, middle of chain) -> N-Acetyl-D-glucosamine(anhydrous)N-Acetylmuramyl-tripeptide + N-Acetyl-D-glucosamine(anhydrous)N-Acetylmuramyl-tetrapeptide  (periplasm)
   Genes: slt or mltA or emtA or mltB or mltC
   MetaNetX MNXR143246

4. N-Acetyl-D-glucosamine(anhydrous)N-Acetylmuramyl-tripeptide amidase (periplasm)
   N-Acetyl-D-glucosamine(anhydrous)N-Acetylmuramyl-tripeptide + H2O -> L-alanine-D-glutamate-meso-2,6-diaminoheptanedioate + N-Acetyl-D-glucosamine(anhydrous)N-Acetylmuramic acid  (periplasm)
   Genes: amiC or amiA or amiB
   MetaNetX MNXR95543

5. Tripeptide (LalaDgluMdap) transport via ABC system (periplasm)
   L-alanine-D-glutamate-meso-2,6-diaminoheptanedioate [periplasm] + ATP [cytosol] + H2O [cytosol] -> L-alanine-D-glutamate-meso-2,6-diaminoheptanedioate [cytosol] + ADP [cytosol] + H+ [cytosol] + Phosphate [cytosol]
   Genes: oppC and mppA and oppD and oppF and oppB
   MetaNetX MNXR94970

6. L-alanyl-gamma-D-glutamyl-meso-diaminopimelate hydrolase
   L-alanine-D-glutamate-meso-2,6-diaminoheptanedioate + H2O -> Meso-2,6-Diaminoheptanedioate + L-alanine-D-glutamate  (cytosol)
   Genes: mpaA
   MetaNetX MNXR101002

7. L-alanyl-gamma-glutamate epimerase, EC 5.1.1.20
   L-alanine-D-glutamate <-> L-alanine-L-glutamate  (cytosol)
   Genes: ycjG
   Rhea 28394, 28395; KEGG R10938; MetaNetX MNXR95690

8. L-alanyl-gamma-L-glutamate peptidase, EC 3.4.13.18
   L-alanine-L-glutamate + H2O -> L-Alanine + L-Glutamate  (cytosol)
   Genes: pepD
   Rhea 29336, 29337; MetaNetX MNXR101011

9. UDP-N-acetylmuramate:L-alanyl-gamma-D-glutamyl-meso-diaminopimelate ligase
   L-alanine-D-glutamate-meso-2,6-diaminoheptanedioate + ATP + UDP-N-acetylmuramate -> ADP + H+ + Phosphate + UDP-N-acetylmuramoyl-L-alanyl-D-gamma-glutamyl-meso-2,6-diaminopimelate  (cytosol)
   Genes: mpl
   MetaNetX MNXR143440

10. GlcNAc-anhMurNAc transport in via proton symport (periplasm)
   N-Acetyl-D-glucosamine(anhydrous)N-Acetylmuramic acid [periplasm] + H+ [periplasm] -> N-Acetyl-D-glucosamine(anhydrous)N-Acetylmuramic acid [cytosol] + H+ [cytosol]
   Genes: ampG
   MetaNetX MNXR95555

11. N-Acetyl-D-glucosamine(anhydrous)N-Acetylmuramyl beta -1,4-N-acetylglucosaminidase
   N-Acetyl-D-glucosamine(anhydrous)N-Acetylmuramic acid + H2O -> N-Acetyl-D-glucosamine + 1,6-anhydrous-N-Acetylmuramate  (cytosol)
   Genes: nagZ
   MetaNetX MNXR95550

12. N-acetylglucosamine kinase, EC 2.7.1.59
   N-Acetyl-D-glucosamine + ATP -> N-Acetyl-D-glucosamine 6-phosphate + ADP + H+  (cytosol)
   Genes: nagK
   Rhea 17420, 17418; KEGG R01201; MetaNetX MNXR95249

13. 1,6-anhydrous-N-Acetylmuramate kinase
   1,6-anhydrous-N-Acetylmuramate + ATP + H2O -> N-acetylmuramate 6-phosphate + ADP + H+  (cytosol)
   Genes: anmK
   MetaNetX MNXR95840

14. GlcNAc-anhMurNAc tripeptide transport in via proton symport (periplasm)
   N-Acetyl-D-glucosamine(anhydrous)N-Acetylmuramyl-tripeptide [periplasm] + H+ [periplasm] -> N-Acetyl-D-glucosamine(anhydrous)N-Acetylmuramyl-tripeptide [cytosol] + H+ [cytosol]
   Genes: ampG
   MetaNetX MNXR95545

15. N-Acetyl-D-glucosamine(anhydrous)N-Acetylmuramyl-tripeptide amidase
   N-Acetyl-D-glucosamine(anhydrous)N-Acetylmuramyl-tripeptide + H2O -> L-alanine-D-glutamate-meso-2,6-diaminoheptanedioate + N-Acetyl-D-glucosamine(anhydrous)N-Acetylmuramic acid  (cytosol)
   Genes: ampD
   MetaNetX MNXR95543

16. N-Acetyl-D-glucosamine(anhydrous)N-Acetylmuramyl-tripeptide beta -1,4-N-acetylglucosaminidase
   N-Acetyl-D-glucosamine(anhydrous)N-Acetylmuramyl-tripeptide + H2O -> N-Acetyl-D-glucosamine + 1,6-anhydrous-N-Acetylmuramyl-tripeptide  (cytosol)
   Genes: nagZ
   MetaNetX MNXR95544

17. Anhydrous-N-Acetylmuramyl-tripeptide amidase
   1,6-anhydrous-N-Acetylmuramyl-tripeptide + H2O -> L-alanine-D-glutamate-meso-2,6-diaminoheptanedioate + 1,6-anhydrous-N-Acetylmuramate  (cytosol)
   Genes: ampD
   MetaNetX MNXR95792

18. N-Acetyl-D-glucosamine(anhydrous)N-Acetylmuramyl-tetrapeptide amidase (periplasm)
   N-Acetyl-D-glucosamine(anhydrous)N-Acetylmuramyl-tetrapeptide + H2O -> L-alanine-D-glutamate-meso-2,6-diaminoheptanedioate-D-alanine + N-Acetyl-D-glucosamine(anhydrous)N-Acetylmuramic acid  (periplasm)
   Genes: amiA or amiB or amiC
   MetaNetX MNXR95546

19. Tetrapeptide L,D-carboxypeptidase (periplasm)
   L-alanine-D-glutamate-meso-2,6-diaminoheptanedioate-D-alanine + H2O -> L-alanine-D-glutamate-meso-2,6-diaminoheptanedioate + D-Alanine  (periplasm)
   MetaNetX MNXR95049

20. Tetrapeptide (LalaDgluMdapDala) transport via ABC system (periplasm)
   L-alanine-D-glutamate-meso-2,6-diaminoheptanedioate-D-alanine [periplasm] + ATP [cytosol] + H2O [cytosol] -> L-alanine-D-glutamate-meso-2,6-diaminoheptanedioate-D-alanine [cytosol] + ADP [cytosol] + H+ [cytosol] + Phosphate [cytosol]
   Genes: oppB and oppA and oppD and oppF and oppC
   MetaNetX MNXR95050

21. Tetrapeptide L,D-carboxypeptidase
   L-alanine-D-glutamate-meso-2,6-diaminoheptanedioate-D-alanine + H2O -> L-alanine-D-glutamate-meso-2,6-diaminoheptanedioate + D-Alanine  (cytosol)
   Genes: ldcA
   MetaNetX MNXR95049

22. UDP-N-acetylmuramate:L-alanyl-gamma-D-glutamyl-meso-diaminopimelate-D-alanine ligase
   L-alanine-D-glutamate-meso-2,6-diaminoheptanedioate-D-alanine + ATP + UDP-N-acetylmuramate -> ADP + H+ + Phosphate + UDP-N-acetylmuramoyl-L-alanyl-D-gamma-glutamyl-meso-2,6-diaminopimelate-D-alanine  (cytosol)
   Genes: mpl
   MetaNetX MNXR143441

23. UDP-N-acetylmuramoyl-L-alanyl-D-gamma-glutamyl-meso-2,6-diaminopimelate-D-alanine L,D-carboxypeptidase
   H2O + UDP-N-acetylmuramoyl-L-alanyl-D-gamma-glutamyl-meso-2,6-diaminopimelate-D-alanine -> D-Alanine + UDP-N-acetylmuramoyl-L-alanyl-D-gamma-glutamyl-meso-2,6-diaminopimelate  (cytosol)
   Genes: ldcA
   MetaNetX MNXR105116

24. N-Acetyl-D-glucosamine(anhydrous)N-Acetylmuramyl-tetrapeptide L,D-carboxypeptidase (periplasmic)
   N-Acetyl-D-glucosamine(anhydrous)N-Acetylmuramyl-tetrapeptide + H2O -> D-Alanine + N-Acetyl-D-glucosamine(anhydrous)N-Acetylmuramyl-tripeptide  (periplasm)
   MetaNetX MNXR95547

25. GlcNAc-anhMurNAc tetrapeptide transport in via proton symport (periplasm)
   N-Acetyl-D-glucosamine(anhydrous)N-Acetylmuramyl-tetrapeptide [periplasm] + H+ [periplasm] -> N-Acetyl-D-glucosamine(anhydrous)N-Acetylmuramyl-tetrapeptide [cytosol] + H+ [cytosol]
   Genes: ampG
   MetaNetX MNXR95549

26. N-Acetyl-D-glucosamine(anhydrous)N-Acetylmuramyl-tetrapeptide amidase
   N-Acetyl-D-glucosamine(anhydrous)N-Acetylmuramyl-tetrapeptide + H2O -> L-alanine-D-glutamate-meso-2,6-diaminoheptanedioate-D-alanine + N-Acetyl-D-glucosamine(anhydrous)N-Acetylmuramic acid  (cytosol)
   Genes: ampD
   MetaNetX MNXR95546

27. N-Acetyl-D-glucosamine(anhydrous)N-Acetylmuramyl-tetrapeptide L,D-carboxypeptidase
   N-Acetyl-D-glucosamine(anhydrous)N-Acetylmuramyl-tetrapeptide + H2O -> D-Alanine + N-Acetyl-D-glucosamine(anhydrous)N-Acetylmuramyl-tripeptide  (cytosol)
   Genes: ldcA
   MetaNetX MNXR95547

28. N-Acetyl-D-glucosamine(anhydrous)N-Acetylmuramyl-tetrapeptide beta -1,4-N-acetylglucosaminidase
   N-Acetyl-D-glucosamine(anhydrous)N-Acetylmuramyl-tetrapeptide + H2O -> N-Acetyl-D-glucosamine + 1,6-anhydrous-N-Acetylmuramyl-tetrapeptide  (cytosol)
   Genes: nagZ
   MetaNetX MNXR95548

29. Anhydrous-N-Acetylmuramyl-tetrapeptide amidase
   1,6-anhydrous-N-Acetylmuramyl-tetrapeptide + H2O -> L-alanine-D-glutamate-meso-2,6-diaminoheptanedioate-D-alanine + 1,6-anhydrous-N-Acetylmuramate  (cytosol)
   Genes: ampD
   MetaNetX MNXR95793

30. Anhydrous-N-Acetylmuramyl-tetrapeptide L,D-carboxypeptidase
   1,6-anhydrous-N-Acetylmuramyl-tetrapeptide + H2O -> D-Alanine + 1,6-anhydrous-N-Acetylmuramyl-tripeptide  (cytosol)
   Genes: ldcA
   MetaNetX MNXR95794

31. Murein D,D-endopeptidase (murein5px4p) (periplasm)
   H2O + Two disacharide linked murein units, pentapeptide crosslinked tetrapeptide (A2pm->D-ala) (middle of chain) -> Two linked disacharide pentapeptide and tetrapeptide murein units (uncrosslinked, middle of chain)  (periplasm)
   Genes: mepA or pbpG or dacB
   MetaNetX MNXR101436

32. Murein D,D-endopeptidase (murein4px4px4p) (periplasm)
   H2O + Three disacharide linked murein units (tetrapeptide crosslinked tetrapeptide (A2pm->D-ala) & tetrapeptide corsslinked tetrapeptide (A2pm->D-ala)) (middle of chain) -> Three disacharide linked murein units (tetrapeptide crosslinked tetrapeptide (A2pm->D-ala), one uncrosslinked tetrapaptide) (middle of chain)  (periplasm)
   Genes: mepA or pbpG or dacB
   MetaNetX MNXR143211

33. Murein lytic transglycosylase (murein4px4p4p) (periplasm)
   Three disacharide linked murein units (tetrapeptide crosslinked tetrapeptide (A2pm->D-ala), one uncrosslinked tetrapaptide) (middle of chain) -> N-Acetyl-D-glucosamine(anhydrous)N-Acetylmuramyl-tetrapeptide + Two disacharide linked murein units, tetrapeptide corsslinked tetrapeptide (A2pm->D-ala) (middle of chain)  (periplasm)
   Genes: slt or mltB or mltA or emtA or mltC
   MetaNetX MNXR143248

34. Murein D,D-endopeptidase (murein4px4p) (periplasm)
   H2O + Two disacharide linked murein units, tetrapeptide corsslinked tetrapeptide (A2pm->D-ala) (middle of chain) -> Two linked disacharide tetrapeptide murein units (uncrosslinked, middle of chain)  (periplasm)
   Genes: dacB or pbpG or mepA
   MetaNetX MNXR143210

35. Murein lytic transglycosylase (murein4p4p) (periplasm)
   Two linked disacharide tetrapeptide murein units (uncrosslinked, middle of chain) -> 2 N-Acetyl-D-glucosamine(anhydrous)N-Acetylmuramyl-tetrapeptide  (periplasm)
   Genes: mltC or emtA or mltB or mltA or slt
   MetaNetX MNXR143245

36. Murein L,D-endopeptidase (murein3px3p) (periplasm)
   H2O + Two disacharide linked murein units, tripeptide crosslinked tripeptide (A2pm->A2pm) (middle of chain) -> Two linked disacharide tripeptide murein units (uncrosslinked, middle of chain)  (periplasm)
   MetaNetX MNXR143242

37. Murein lytic transglycosylase (murein3p3p) (periplasm)
   Two linked disacharide tripeptide murein units (uncrosslinked, middle of chain) -> 2 N-Acetyl-D-glucosamine(anhydrous)N-Acetylmuramyl-tripeptide  (periplasm)
   Genes: slt or mltC or emtA or mltA or mltB
   MetaNetX MNXR143247

38. Murein L,D-endopeptidase (murein5px3p) (periplasm)
   H2O + Two disacharide linked murein units, pentapeptide corsslinked tripeptide (A2pm->A2pm) (middle of chain) -> Two linked disacharide pentapeptide and tripeptide murein units (uncrosslinked, middle of chain)  (periplasm)
   MetaNetX MNXR143243